Pathway: coenzyme A biosynthesis
Organism: Polaromonas naphthalenivorans (strain CJ2)

Class: Cofactor biosynthesis

Sub-pathway: CoA from (R)-pantothenate
Step 1 of 5: Type III pantothenate kinase, gene coaX (Pnap_3511), UniProt A1VT30, EC 2.7.1.33
  (R)-pantothenate + ATP = (R)-4'-phosphopantothenate + ADP + H(+) [RHEA:16373]
  Cofactors: NH4(+), K(+)
  Location: Cytoplasm
  Evidence for the pathway: by sequence model
